MIR1303 (Homo sapiens): relations recorded in Comparative Toxicogenomics Database

MIR1303 is affected by Licochalcone B [PMID 33647349]; doxorubicin [PMID 26842497]; paracetamol [PMID 28545106].